MNXR119812: ketol-acid reductoisomerase [NAD(P)(+)]

Reaction: (2R,3R)-2,3-dihydroxy-3-methylpentanoate (MNXM1202) + NAD(P) (MNXM137) = NAD(P)H (MNXM162231) + (S)-2-ethyl-2-hydroxy-3-oxobutanoate (MNXM726902)
Not balanced or not checked.
Compounds:
- (2R,3R)-2,3-dihydroxy-3-methylpentanoate (MNXM1202; chebi:49258), C6H11O4, charge -1, SMILES CC[C@@](C)(O)[C@@H](O)C(=O)[O-]
- NAD(P) (MNXM137; metacycM:NAD-P-OR-NOP), C21H25N7O14P2*, charge -1, SMILES [*]O[C@@H]1[C@H](O)[C@@H](COP(=O)([O-])OP(=O)([O-])OC[C@H]2O[C@@H]([N+]3=CC=CC(C(N)=O)=C3)[C@H](O)[C@@H]2O)O[C@H]1N1C=NC2=C(N)N=CN=C21
- NAD(P)H (MNXM162231; metacycM:NADH-P-OR-NOP), C21H26N7O14P2*, charge -2, SMILES [*]O[C@@H]1[C@H](O)[C@@H](COP(=O)([O-])OP(=O)([O-])OC[C@H]2O[C@@H](N3C=CCC(C(N)=O)=C3)[C@H](O)[C@@H]2O)O[C@H]1N1C=NC2=C1N=CN=C2N
- (S)-2-ethyl-2-hydroxy-3-oxobutanoate (MNXM726902; chebi:49256), C6H9O4, charge -1, SMILES CC[C@](O)(C(C)=O)C(=O)[O-]
EC numbers: 1.1.1.383 (ketol-acid reductoisomerase [NAD(P)(+)])

The same reaction in each source database:
- MetaCyc RXN-16062: (R)-2,3-dihydroxy-3-methylpentanoate + NAD(P)+ <= (S)-2-aceto-2-hydroxybutanoate + NAD(P)H + H+
- ModelSEED rxn43048: 2,3-Dihydroxy-3-methylvalerate + NAD-P-OR-NOP = H+ + 2-Aceto-2-hydroxybutanoate + NADH-P-OR-NOP
